MNXR111373: reaction in the MetaNetX namespace

Reaction: (22S,24R)-22-hydroxy-5alpha-ergostan-3-one (MNXM730419) = 3-epi-6-Deoxocathasterone (MNXM733000)
Not balanced or not checked.
Compounds:
- (22S,24R)-22-hydroxy-5alpha-ergostan-3-one (MNXM730419; chebi:59411), C28H48O2, charge 0, SMILES CC(C)[C@H](C)C[C@H](O)[C@@H](C)[C@H]1CC[C@H]2[C@@H]3CC[C@H]4CC(=O)CC[C@]4(C)[C@H]3CC[C@]12C
- 3-epi-6-Deoxocathasterone (MNXM733000; keggC:C16251), C28H50O2, charge 0, SMILES CC(C)[C@H](C)C[C@H](O)[C@@H](C)[C@H]1CCC2[C@@H]3CC[C@H]4C[C@H](O)CC[C@]4(C)[C@H]3CC[C@@]21C

The same reaction in each source database:
- KEGG R07788: 22alpha-Hydroxy-5alpha-campestan-3-one <=> 3-epi-6-Deoxocathasterone
